Target: OGFR
Organism: Homo sapiens
Identifier: Q9NZT2
Protein name: Opioid growth factor receptor

Regulation collected from pathway and interaction resources:
1. ATM (Serine-protein kinase ATM) acts on OGFR [SPIKE; PMID 17525332]
2. ATR (Serine/threonine-protein kinase ATR) acts on OGFR [SPIKE; PMID 18077418]
3. PENK (Proenkephalin-A) activates OGFR [CellTalkDB, EMBRACE, Fantom5, HPMR, KEGG, Ramilowski2015, Wang, connectomeDB2020, iTALK; PMID 16820893]
4. Signalling regulators without a cited paper, each acts on OGFR: CDK1 [HPRD, PhosphoSite, iPTMnet, phosphoELM]
5. Signalling regulators without a cited paper, each activates OGFR: LCT, NOL3, PDYN, PNOC, POMC [KEGG]
6. Transcription factors without a cited paper, each regulates transcription of OGFR: E2F4 [PAZAR, RegNetwork, TRED, DoRothEA confidence A]
7. Phosphorylation at Ser378 by CDK1 [HPRD, PhosphoSite, phosphoELM]

Intercellular roles and location: cell surface, extracellular, intracellular, plasma membrane, plasma membrane transmembrane, receptor